Scandium
Homo sapiens, Comparative Toxicogenomics Database, MeSH D012538

Interactions in context:
- Scandium inhibits the reaction [CACNA1G protein results in increased transport of Barium] (PMID 12163980)
